Organism: Homo sapiens
Source: CORUM
Purification: anti tag coimmunoprecipitation
Reference: PMID 11163210

Subunits (2):
- SMAD7 (SMAD family member 7): Mothers against decapentaplegic homolog 7
- SMURF2 (SMAD specific E3 ubiquitin protein ligase 2): E3 ubiquitin-protein ligase SMURF2

Complex: Ubiquitin E3 ligase (SMAD7, SMURF2)
SMURF is localized in the nucleus, but binding to SMAD7 induces export to the cytoplasm.
Synonyms: SMAD7-SMURF2 complex
Functions: protein binding; nucleus; cytoplasm; ubiquitin-dependent protein catabolic process; protein ubiquitination; proteasome-mediated ubiquitin-dependent protein catabolic process
